Organism: Mucor circinelloides f. lusitanicus (Mucor racemosus var. lusitanicus)

Sub-pathway: farnesyl diphosphate from geranyl diphosphate and isopentenyl diphosphate
Step 1 of 1: Geranylgeranyl pyrophosphate synthase, gene carG, UniProt Q9P885, EC 2.5.1.-, 2.5.1.1, 2.5.1.29, 2.5.1.10
  isopentenyl diphosphate + dimethylallyl diphosphate = (2E)-geranyl diphosphate + diphosphate [RHEA:22408] PMID:12695851
  isopentenyl diphosphate + (2E)-geranyl diphosphate = (2E,6E)-farnesyl diphosphate + diphosphate [RHEA:19361] PMID:12695851
  isopentenyl diphosphate + (2E,6E)-farnesyl diphosphate = (2E,6E,10E)-geranylgeranyl diphosphate + diphosphate [RHEA:17653] PMID:12695851
  Cofactors: Mg(2+)
  Location: Cytoplasm
  Evidence for the pathway: experimental (PMID:12695851)

Pathway: farnesyl diphosphate biosynthesis (isoprenoid biosynthesis) in Mucor circinelloides f. lusitanicus (Mucor racemosus var. lusitanicus).
